Curated model of A. baumannii ATCC 19606 (BioModels MODEL2406250008): Folate biosynthesis
Organism: Acinetobacter baumannii ATCC 19606 = CIP 70.34 = JCM 6841
25 reactions and 21 genes.

- GTP + H2O => Formate + 7,8-Dihydroneopterin 3'-triphosphate in the cytoplasm. GTP 7,8-8,9-dihydrolase (EC 3.5.4.16), encoded by PROKKA_02186.
- 7,8-Dihydroneopterin 3'-triphosphate => 6-Pyruvoyltetrahydropterin + Triphosphate in the cytoplasm. 2-amino-4-hydroxy-6-(erythro-1,2,3-trihydroxypropyl) dihydropteridine triphosphate lyase (EC 4.2.3.12), encoded by PROKKA_03091.
- 7,8-Dihydroneopterin 3'-triphosphate + 3 H2O => 2-Amino-4-hydroxy-6-(D-erythro-1,2,3-trihydroxypropyl)-7,8-dihydropteridine + 3 Orthophosphate in the cytoplasm. 2-Amino-4-hydroxy-6-(erythro-1,2,3-trihydroxypropyl) dihydropteridine triphosphate phosphohydrolase (alkaline optimum) (EC 3.1.3.1), encoded by PROKKA_01922.
- 2-Amino-4-hydroxy-6-(D-erythro-1,2,3-trihydroxypropyl)-7,8-dihydropteridine => 2-Amino-4-hydroxy-6-hydroxymethyl-7,8-dihydropteridine + Glycolaldehyde in the cytoplasm. 2-amino-4-hydroxy-6-(D-erythro-1,2,3-trihydroxypropyl)-7,8-dihydropteridine glycolaldehyde-lyase (EC 4.1.2.25), encoded by PROKKA_02499.
- 4-Aminobenzoate + 2-Amino-4-hydroxy-6-hydroxymethyl-7,8-dihydropteridine => Dihydropteroate + H2O in the cytoplasm. 2-amino-4-hydroxy-6-hydroxymethyl-7,8-dihydropteridine:4-aminobenzoate 2-amino-4-hydroxydihydropteridine-6-methenyltransferase (EC 2.5.1.15), encoded by PROKKA_01918 or PROKKA_01086.
- Dihydropteroate + ATP + L-Glutamate => ADP + Orthophosphate + Dihydrofolate in the cytoplasm. 7,8-dihydropteroate:L-glutamate ligase (ADP-forming) (EC 6.3.2.12, 6.3.2.17), encoded by PROKKA_01721.
- Dihydrofolate + NADH + H+ => NAD+ + Tetrahydrofolate in the cytoplasm. 5,6,7,8-Tetrahydrofolate:NAD+ oxidoreductase (EC 1.5.1.3), encoded by PROKKA_00670.
- Tetrahydrofolate + ATP + L-Glutamate <=> ADP + Orthophosphate + THF-polyglutamate in the cytoplasm. folylpolyglutamate synthase (EC 6.3.2.17), encoded by PROKKA_01721.
- Dihydrofolate + NADPH + H+ => NADP+ + Tetrahydrofolate in the cytoplasm. 5,6,7,8-Tetrahydrofolate:NADP+ oxidoreductase (EC 1.5.1.3), encoded by PROKKA_00670.
- 2-Amino-4-hydroxy-6-hydroxymethyl-7,8-dihydropteridine + ATP => AMP + 2-Amino-7,8-dihydro-4-hydroxy-6-(diphosphooxymethyl)pteridine in the cytoplasm. ATP:2-amino-4-hydroxy-6-hydroxymethyl-7,8-dihydropteridine 6'-pyrophosphotransferase (EC 2.7.6.3), encoded by PROKKA_02500 or PROKKA_00558.
- 4-Aminobenzoate + 2-Amino-7,8-dihydro-4-hydroxy-6-(diphosphooxymethyl)pteridine => Diphosphate + Dihydropteroate in the cytoplasm. 2-amino-4-hydroxy-6-hydroxymethyl-7,8-dihydropteridine-diphosphate:4-aminobenzoate 2-amino-4-hydroxydihydropteridine-6-methenyltransferase (EC 2.5.1.15), encoded by PROKKA_01918 or PROKKA_01086.
- 7,8-Dihydroneopterin 3'-triphosphate => 2-Amino-4-hydroxy-6-(D-erythro-1,2,3-trihydroxypropyl)-7,8-dihydropteridine + Diphosphate + Orthophosphate in the cytoplasm. recG-like helicase (EC 3.6.1.-), encoded by PROKKA_00781.
- Folate + 2 NADH + 2 H+ => Tetrahydrofolate + 2 NAD+ in the cytoplasm. 5,6,7,8-Tetrahydrofolate:NAD+ oxidoreductase (EC 1.5.1.3), encoded by PROKKA_00670.
- Folate + 2 NADPH + 2 H+ => Tetrahydrofolate + 2 NADP+ in the cytoplasm. 5,6,7,8-Tetrahydrofolate:NADP+ oxidoreductase (EC 1.5.1.3), encoded by PROKKA_00670.
- Chorismate + L-Glutamine => 4-Amino-4-deoxychorismate + L-Glutamate in the cytoplasm. chorismate:L-glutamine aminotransferase (EC 2.6.1.85), encoded by PROKKA_00509.
- 4-Amino-4-deoxychorismate => Pyruvate + 4-Aminobenzoate in the cytoplasm. 4-amino-4-deoxychorismate pyruvate-lyase (EC 4.1.3.38), encoded by PROKKA_02039.
- Folate + NADH + H+ => Dihydrofolate + NAD+ in the cytoplasm. dihydrofolate:NAD+ oxidoreductase (EC 1.5.1.3), encoded by PROKKA_00670.
- Folate + NADPH + H+ => Dihydrofolate + NADP+ in the cytoplasm. dihydrofolate:NADP+ oxidoreductase (EC 1.5.1.3), encoded by PROKKA_00670.
- 2 NADP+ + 7-Aminomethyl-7-carbaguanine <=> 2 NADPH + 2 H+ + 7-Cyano-7-carbaguanine in the cytoplasm. 7-aminomethyl-7-carbaguanine:NADP+ oxidoreductase (EC 1.7.1.13), encoded by PROKKA_02237.
- ATP + Ammonia + 7-Carboxy-7-carbaguanine <=> H2O + ADP + Orthophosphate + 7-Cyano-7-carbaguanine in the cytoplasm. 7-carboxy-7-carbaguanine:ammonia ligase (ADP-forming) (EC 6.3.4.20), encoded by PROKKA_02029.
- GTP + S-Adenosyl-L-methionine + FADH2 => (8S)-3',8-Cyclo-7,8-dihydroguanosine 5'-triphosphate + 5'-Deoxyadenosine + L-Methionine + FAD in the cytoplasm. GTP 3',8-cyclase [(8S)-3',8-cyclo-7,8-dihydroguanosine 5'-triphosphate-forming] (EC 4.1.99.22), encoded by PROKKA_02622 or PROKKA_02912.
- (8S)-3',8-Cyclo-7,8-dihydroguanosine 5'-triphosphate + H2O => Precursor Z + Diphosphate in the cytoplasm. (8S)-3',8-cyclo-7,8-dihydroguanosine 5'-triphosphate lyase (cyclic pyranopterin phosphate-forming) (EC 4.6.1.17), encoded by PROKKA_02625.
- 2 L-Cysteine + Precursor Z <=> Molybdopterin + 2 L-Alanine in the cytoplasm. thiocarboxylated molybdopterin synthase:cyclic pyranopterin phosphate sulfurtransferase (EC 2.8.1.12), encoded by PROKKA_02623 and PROKKA_02624.
- ATP + Molybdopterin => Diphosphate + Adenylated molybdopterin in the cytoplasm. ATP:molybdopterin adenylyltransferase (EC 2.7.7.75), encoded by PROKKA_02625.
- 6-Carboxy-5,6,7,8-tetrahydropterin <=> Ammonia + 7-Carboxy-7-carbaguanine in the cytoplasm. 6-carboxy-5,6,7,8-tetrahydropterin ammonia-lyase (EC 4.3.99.3), encoded by PROKKA_02030.